SNCB: pathway-derived functional interactions
Reactome functional interaction network. Organism: Homo sapiens.

- SNCB inhibits (-) [inhibition] SNCA.
- SNCB is functionally linked, without direction, to [same reaction] HSPA1B, HSPA1L, HSPA2, HSPA5, HSPA6, HSPA8, HSPA9, TOR2A.